phenyl adenosylcobamide biosynthesis from adenosylcobinamide-GDP

Organisms with evidence: Sporomusa ovata
Source: MetaCyc
The source copy stores no step order; order and directions below are inferred from shared metabolites.

Reactions in order:
1. β-nicotinate D-ribonucleotide + phenol => nicotinate + phenyl ribotide phosphate + H+ (EC 2.4.2.55; RXN-14701)
   enzyme: nicotinate D-ribonucleotide:phenol phospho-D-ribosyltransferase [Sporomusa ovata], encoded by arsB (F6MZ56) + arsA (F6MZ55)
2. adenosylcobinamide-GDP + phenyl ribotide phosphate => phenyl-Coβ-adenosylcobamide 5'-phosphate + GMP + H+ (EC 2.7.8.26; RXN-19296)
   enzyme: adenosylcobinamide-GDP phenyl ribotide phosphate transferase [Sporomusa ovata], encoded by cobS (A0A0U1KV23)
3. phenyl-Coβ-adenosylcobamide 5'-phosphate + H2O => phenyl-Coβ-adenosylcobamide + phosphate (EC 3.1.3.73; RXN-19315)
   no enzyme is linked to this step in the database

Genes (3): arsB, arsA, cobS

Identifier: PWY-7961
Pathway class: Adenosylcobamide Biosynthesis
Expected taxonomic range: Bacteria
Key reactions: nicotinate D-ribonucleotide:phenol phospho-D-ribosyltransferase
